A compound

Properties
Formula: C8H13O7R

Reactions
Acetyl-CoA + beta-D-Galactoside <=> CoA + this compound (R02616, EC 2.3.1.18)

This compound is 6-Acetyl-beta-D-galactoside.
KEGG compound C03773

Comment
Generic compound in reaction hierarchy

Cross-references
PubChem: 6527
ChEBI: 28250
